Possible Homo sapiens genes, matched automatically to the figure's text: RAC1, RAC2, NLRP3, LDLR, IL1B, LRP6, LRP5
Possible Mus musculus genes, matched automatically to the figure's text: Rac1, Rac2, Nlrp3, Naip3, Ldlr, Lrp6, Lrp5

Caption: Stimulators regulating IL-1β expression accelerate atherosclerotic vascular calcification. The NLRP3 inflammasome participates in the regulation of the progression of atherosclerotic vascular calcification via two signaling pathways described as follows. (A) The reduced Rac2 activity, caused by compromised guanine nucleotide exchange factors (GEFs), elevates the expression of Rac1, which promotes activation of NF-κB pathway and production of reactive oxygen species (ROS). These events lead to the NLRP3 inflammasome production. (B) Extracellular cholesterol crystals are taken up by macrophages and activate the NLRP3 inflammasome. NLRP3 inflammasome-activated caspase-1 cleaves pro-IL-1β and induces the secretion of IL-1β. (C) Deletion of the gene encoding low-density lipoprotein receptor (LDL-R) contributes to elevation in IL-1β expression and subsequent vascular calcification independent of hypercholesterolemia. This cascade may be modulated by the Wnt and β-catenin signaling pathways.
Paper: IL-1β in atherosclerotic vascular calcification: From bench to bedside. Jialing Shen, et al. Int J Biol Sci. 2021;17(15):4353-4364. PMC8579452, F3
Pathway figure: IL-1B in atherosclerotic vascular calcification: From bench to bedside
